Extrinsic Pathway
Signed pathway graph from Reactome. Organism: Homo sapiens.
Genes (6): F10, F3, F7, F9, TF, TFPI

- F3 activates or gives rise to (+) F3
- TF:F7 is a complex of F3, F7
- F10 is released or formed from Ca2+, factor X
- F9 is released or formed from F9
- TF:F7a is a complex of F3, factor VIIa
- factor Xa is a complex of TF:F7, TF:F7a, Ca2+, factor X
- TFPI:TF:F7a:factor Xa is a complex of factor Xa, TFPI, TF:F7a
- factor VIIa is a complex of factor Xa, F7
- factor IXa is a complex of TF:F7a, F9